MNXR199719: hydroperoxy icosatetraenoate isomerase

Reaction: a 9R-HPODE-esterified omega-hydroxyacyl-sphingosine (MNXM1562665) = an epoxylated esterified omega-hydroxyacyl-sphingosine (MNXM1562867)
Mass and charge balanced.
EC numbers: 5.4.4.7 (hydroperoxy icosatetraenoate isomerase)

The same reaction in each source database:
- MetaCyc RXN-23025: a 9R-HPODE-esterified omega-hydroxyacyl-sphingosine => an epoxylated esterified omega-hydroxyacyl-sphingosine
